CSNK1A1 (Homo sapiens): relations recorded in Comparative Toxicogenomics Database
Pathway Commons computed the links between genes from records about chemicals. Many just mean that two genes share a chemical or a treatment in the cited papers.

CSNK1A1 changes the state of CELSR2; CTNNB1 [PMID 9065402, 9312064, 9482734, 10023673, 10421629, 10488109 and 56 more].
CSNK1A1 has its expression controlled by GSK3B [PMID 28720477]; NOG [PMID 27188386].
CSNK1A1 is affected by (-)-demecolcine [PMID 23649840]; 17beta-hydroxy-17-methylestra-4,9,11-trien-3-one [PMID 17010196]; 2,3,7,8-tetrachlorodibenzodioxine [PMID 21496263]; CGP 52608 [PMID 28238834]; Delta(9)-tetrahydrocannabinol [PMID 16597638]; FR900359 [PMID 37730182]; N(alpha)-methyl-L-tryptophan [PMID 31054353]; N-(2-aminoethyl)-5-chloroisoquinoline-8-sulfonamide [PMID 15520213]; N-methyl-4-phenylpyridinium [PMID 12710931]; Resveratrol [PMID 23557933]; Selenium [PMID 19244175]; U0126 [PMID 12710931]; Vanadium [PMID 19000753]; Vincristine [PMID 23649840]; Vitamin E [PMID 19244175]; benzo[a]pyrene diol epoxide I [PMID 19150397]; bisphenol A [PMID 21786754, 30903817, 32360864, 33221593]; cadmium dichloride [PMID 24527689]; cisplatin [PMID 21858171]; cobalt dichloride [PMID 19376846]; copper(II) sulfate [PMID 19549813]; coumestrol [PMID 19167446]; cyclosporin A [PMID 20106945]; deguelin [PMID 33512557]; dorsomorphin [PMID 27188386].
CSNK1A1 is affected by doxorubicin [PMID 29803840]; ivermectin [PMID 32959892]; leflunomide [PMID 28988120]; lenalidomide [PMID 30067223]; levonorgestrel [PMID 19074003]; methylmercury chloride [PMID 28001369]; piroxicam [PMID 21858171]; pyrvinium [PMID 21170416]; quinacrine [PMID 28720477]; ribonucleotide; sunitinib [PMID 31533062]; testosterone undecanoate [PMID 19074003]; urethane [PMID 28818685]; valproic acid [PMID 23179753, 26272509, 27188386].
CSNK1A1 is in a complex with RORA.